Reaction: alpha-D-Xyl-(1->6)-[alpha-D-Xyl-(1->6)-beta-D-Glc-(->4)]-beta-D-Glc (CHEBI:137466) + alpha-D-Xyl-(1->6)-[alpha-D-Xyl-(1->6)-[alpha-D-Xyl-(1->6)-beta-D-Glc-(1->4)]-beta-D-Glc-(1->4)]-beta-D-Glc-(1->4)-beta-D-Glc-(1->4)-beta-D-GlC-(1->4)-D-Glc (CHEBI:137468) => alpha-D-Xyl-(1->6)-[alpha-D-Xyl-(1->6)-beta-D-Glc-(->4)]-beta-D-Glc (CHEBI:137466) + alpha-D-Xyl-(1->6)-[alpha-D-Xyl-(1->6)-[alpha-D-Xyl-(1->6)-beta-D-Glc-(1->4)]-beta-D-Glc-(1->4)]-beta-D-Glc-(1->4)-beta-D-Glc-(1->4)-beta-D-GlC-(1->4)-D-Glc (CHEBI:137468)

Catalytic residues:
- Glu107 (Glu85 in PDB 1un1 chain B, CATH 2.60.120.200): covalently attached, hydrogen bond acceptor, nucleofuge, nucleophile
- Asp109 (Asp87 in PDB 1un1 chain B, CATH 2.60.120.200): electrostatic stabiliser, hydrogen bond donor
- Glu111 (Glu89 in PDB 1un1 chain B, CATH 2.60.120.200): proton acceptor, proton donor

Mechanism proposal 1 (rating 3 of 3): The reaction proceeds using a double displacement mechanism via two transition states (first being oxocarbenium-like in character). Sugar residues bind to the acceptor and donor sites, aiding orientation of the glycosidic bond relative to the catalytic residues. Glu 85 performs nucleophilic attack upon the anomeric carbon of the sugar ring. Asp 87 stabilises Glu 85 through hydrogen bonding. Glu 89 facilitates fission of the glycosidic bond by general acid catalysis. The nascent non-reducing end diffuses away from the hydrolytically stable covalent glycosyl-enzyme intermediate. The acceptor carbohydrate is deprotonated by Glu 89. This activates the acceptor carbohydrate, causing it to perform nucleophilic attack upon the anomeric carbon. This gives retention of configuration.
Step 1. Glu89, positioned by a hydrogen bond to Asp87 acts as a nucleophile and attacks the carbon on glucose.
Step 2. Glu89 acts as a base catalyst to activate incoming hydroxyl nucleophile to attack the covalent intermediate.
Chemical components: enzyme-substrate complex formation, intermediate terminated, overall product formed, bimolecular nucleophilic substitution, native state of enzyme regenerated, enzyme-substrate complex cleavage, overall reactant used, intermediate formation, proton transfer
References: (PMID:15020748); (PMID:19076217)

The enzyme is xyloglucan:xyloglucosyl transferase (EC 2.4.1.207), M-CSA entry 826. Reference protein: XTH16-34 (Q8GZD5) of Populus tremula x Populus tremuloides (Hybrid aspen).
Xyloglucan Endotransglycosylase (XET) is sourced from Populus tremula. It cleaves and religates xyloglucan (a soluble hemicellulose with a backbone composed of beta(1->4)-linked glucose residues similar to cellulose) in plant cell walls via a transglycosylation mechanism. XET is therefore a key enzyme in plant cell processes requiring cell wall remodelling, such as germination, growth, fruit ripening, organ abscission and vascular differentiation. Specifically, XET breaks a beta-(1->4) bond in the backbone of a xyloglucan and transfers the xyloglucanyl segment onto the O-4 of the non-reducing terminal glucose residue of an acceptor. This acceptor can be a xyloglucan or an oligosaccharide of xyloglucan. During processes such as fruit ripening, hydrolytic enzymes can be produced to degrade the cell wall. After cell wall expansion and elongation, cell wall loosening is a temporary requirement that must be followed by reinforcement of the cell wall. In the first step XET catalyses endolytic cleavage of a cross-linking xyloglucan polymer, which permits cellulose microfibres to separate allowing cell expansion. In the second step XET transfers the newly generated end to another sugar polymer, restoring stable cell wall structure. XET requires sugar residues in both the donor and acceptor sites before it is able to catalyse the reaction.
